A lipid-related gene of Macaca mulatta (LIPID MAPS Proteome Database).

EC Number: 2.6.1.52
Summary: human homolog catalyzes the conversion of O-phospho-L-serine and 2-oxoglutarate to 3-phosphonooxypyruvate and L-glutamate in the second step of serine biosynthesis [RGD, Feb 2006]

Together, these records describe Psat1, phosphoserine aminotransferase 1 (Macaca mulatta).